Complex: Alkyl hydroperoxide reductase complex
Organism: Escherichia coli K-12
Complex Portal accession: CPX-4862
Also called: Thioredoxin peroxidase complex; AHCR complex
Assembly: Homododecamer

Serves as a primary hydroperoxide scavenger that reduces organic hydroperoxides and and peroxinitrite to water or alcohols, thereby preventing protein oxidation, lipid peroxidation and DNA damage. A conserved redox-active cysteine residue (Cys-47), the peroxidatic cysteine (C(P)), in the active site of one ahpC molecule is responsible for a nucleophilic attack on the peroxide substrate. The peroxide oxidizes the C(P)-SH to cysteine sulfenic acid (C(P)-SOH), which then reacts with another cysteine residue (Cys-166), the resolving cysteine (C(R)) located at the C-terminus of a second subunit of ahpC to form a disulfide bridge. Oxidized ahpC is regenerated by electron donation via the disulphide center (-CxxC-) in the N-terminal domain of ahpF, resulting in reduction of the ahpC cysteines to their thiol form using either NADH or NADPH as an electron donor.

Properties: The ahpF homodimer alternates between a compact and extended conformation. The compact form of ahpF facilitates intra-molecular electron transfer between the redox-active centres of the N-terminal domain and NADH-domain, the extended form is responsible for binding to the homodecameric ahpC ring through interactions with the flexible C-terminal tail of the oxidized ahpC. The decameric ring complex consists of five ahpC homodimers and dimeric ahpF appears to bind to the outer surface of the ahpC ring, bringing ahpF in close proximity to the redox active disulphide centres (Cys-47, Cys-166) of two adjacent ahpC molecules. Complex disassembly is driven by conformational changes at the active site and the C-terminal tail of ahpC after reduction.

Gene Ontology: NADH binding (GO:0070404); NADPH binding (GO:0070402); hydrogen peroxide catabolic process (GO:0042744); response to oxidative stress (GO:0006979); thioredoxin peroxidase activity (GO:0008379); alkyl hydroperoxide reductase complex (GO:0009321); peroxiredoxin activity (GO:0051920)

Components:
- FAD(3-) (CHEBI:57692), 2 copies
- ahpC (Alkyl hydroperoxide reductase C, UniProt P0AE08), 10 copies
- ahpF (Alkyl hydroperoxide reductase subunit F, UniProt P35340), 2 copies

EC: 1.11.1.15
Rhea reactions: RHEA:10008
Evidence: biological system reconstruction evidence based on inference from background scientific knowledge used in manual assertion (ECO:0005547)
References: PMID 25372677, PMID 28270505